solute carrier family 25 (mitochondrial uncoupling protein), member 27
KEGG ortholog K15112
Symbol: SLC25A27, UCP4

## Functional classification
  KEGG Orthology (KO) > Brite Hierarchies > Protein families: signaling and cellular processes > Transporters
  Transporters > Solute carrier family (SLC) > SLC25: Mitochondrial carrier

## Genes in model organisms
  Homo sapiens (human): SLC25A27
  Mus musculus (house mouse): Slc25a27
  Drosophila melanogaster (fruit fly): Ucp4B, Ucp4A, Ucp4C
  Caenorhabditis elegans (nematode): ucp-4
  Arabidopsis thaliana (thale cress): UCP3
  Rattus norvegicus (rat): Slc25a27
  Danio rerio (zebrafish): slc25a27
  Oryza sativa japonica (Japanese rice): 4335985

## Cross-references
  TC: 2.A.29

## References
  Mao W et al. UCP4, a novel brain-specific mitochondrial protein that reduces membrane potential in mammalian cells. FEBS Lett 443:326-30 (1999) PMID:10025957
  Hoang T et al. Toward understanding the mechanism of ion transport activity of neuronal uncoupling proteins UCP2, UCP4, and UCP5. Biochemistry 51:4004-14 (2012) PMID:22524567
